ARHGAP20: pathway-derived functional interactions
Reactome functional interaction network. Organism: Homo sapiens.

ARHGAP20 acts on [catalysis] CDC42, RAC1, RHOA.